MNXR180195: RXN0-745

Reaction: dATP + Oxidized flavodoxin + H2O = ATP + Reduced flavodoxin
Not balanced or not checked.
Compounds:
- dATP (MNXM286; chebi:61404), C10H12N5O12P3, charge -4, SMILES NC1=NC=NC2=C1N=CN2[C@H]1C[C@H](O)[C@@H](COP(=O)([O-])OP(=O)([O-])OP(=O)([O-])[O-])O1
- Oxidized flavodoxin (MNXM727220; seedM:cpd12207)
- H2O (WATER; mnx:WATER), H2O, charge 0, SMILES [H]O[H]
- ATP (MNXM3; chebi:30616), C10H12N5O13P3, charge -4, SMILES NC1=NC=NC2=C1N=CN2[C@@H]1O[C@H](COP(=O)([O-])OP(=O)([O-])OP(=O)([O-])[O-])[C@@H](O)[C@H]1O
- Reduced flavodoxin (MNXM727504; seedM:cpd12173)

The same reaction in each source database:
- ModelSEED rxn32634 (RXN0-745; rxn1440_v): ATP + 2 H+ + Reduced flavodoxin = H2O + dATP + Oxidized flavodoxin
